ammonia oxidation II (anaerobic)

Organisms with evidence: Cupriavidus necator, Candidatus Kuenenia stuttgartensis, Candidatus Jettenia caeni, Methylomonas methanica MC09, Nitrosomonas europaea, Haloarcula marismortui
Source: MetaCyc
The source copy stores no step order; order and directions below are inferred from shared metabolites.

Reactions in order:
1. nitrite + a reduced c-type cytochrome + 2 H+ => nitric oxide + H2O + an oxidized c-type cytochrome (EC 1.7.2.1; NITRITE-REDUCTASE-CYTOCHROME-RXN)
   enzyme: nitrite reductase (NO-forming) [Cupriavidus necator], encoded by nirS (Q44012); inhibited by diethyldithiocarbamate; located in periplasm (sensu Gram-negative Bacteria)
   enzyme: nitrite reductase [Candidatus Kuenenia stuttgartiensis], encoded by nirS (Q1Q4F5)
   enzyme: nitrite reductase [planctomycete KSU-1], encoded by nirK (I3IR93); cofactors: Cu2+
   enzyme: nitrite reductase [Methylomonas methanica], encoded by nirS (F9ZZH2)
   enzyme: nitrite reductase, gene not recorded (protein nitrite reductase large subunit + nitrite reductase small subunit); cofactors: Cu2+; inhibited by hydrogen cyanide, diethyldithiocarbamate
   enzyme: nitrite reductase (NO-forming) [Nitrosomonas europaea], encoded by nirK (A0FK10); inhibited by diethyldithiocarbamate; located in periplasm (sensu Gram-negative Bacteria)
   enzyme: nitrite reductase [Haloarcula marismortui], encoded by nirK (Q5UYQ0;Q5UYQ0)
   follows step 3
2. nitric oxide + ammonium + 3 reduced c-type cytochrome + 2 H+ => hydrazine + H2O + 3 oxidized c-type cytochrome (EC 1.7.2.7; RXN-11175)
   enzyme: hydrazine synthase [Candidatus Kuenenia stuttgartiensis], encoded by kuste2861 + kuste2860 + kuste2859
   follows step 3
3. hydrazine + 4 oxidized c-type cytochrome => N2 + 4 reduced c-type cytochrome + 4 H+ (EC 1.7.2.8; 1.7.99.8-RXN)
   enzyme: hydrazine oxidoreductase [planctomycete KSU-1], encoded by hzoA (A0P9I2), hzoB (A0P951); inhibited by hydroxylamine (competitive)
   enzyme: hydrazine dehydrogenase [Candidatus Kuenenia stuttgartiensis], encoded by kustc0694; inhibited by nitric oxide (competitive), hydroxylamine (competitive)
   follows step 1

Genes (8): nirS, nirK, kuste2861, kuste2860, kuste2859, hzoA, kustc0694, hzoB

Identifier: P303-PWY
Synonyms: anammox; ammonium oxidation (anaerobic); anaerobic ammonium oxidation
Pathway class: Anaerobic Respiration; Ammonia Oxidation; Chemoautotrophic Energy Metabolism
Expected taxonomic range: Planctomycetes
